A biochemical reaction

Equation:
Lindane <=> gamma-Pentachlorocyclohexene + Hydrochloric acid

Compounds:
* Hydrochloric acid (C01327, HCl)
* gamma-Pentachlorocyclohexene (C06596, C6H5Cl5)
* Lindane (C07075, C6H6Cl6)

Substrate-product pairs:
* gamma-Pentachlorocyclohexene / Lindane (RC01353)

Pathways:
* Chlorocyclohexane and chlorobenzene degradation (map00361)
* Metabolic pathways (map01100)
* Microbial metabolism in diverse environments (map01120)

Name of this reaction: gamma-hexachlorocyclohexane chloride-lyase
KEGG reaction R05386

Enzymes:
* (EC 4.5.1.-)

Orthologs:
* gamma-hexachlorocyclohexane dehydrochlorinase (linA, K15236)

Cross-references:
* RHEA: 45483

References:
* Nagata Y et al. Isolation and characterization of Tn5-induced mutants of Pseudomonas paucimobilis UT26 defective in gamma-hexachlorocyclohexane dehydrochlorinase (LinA). Biosci Biotechnol Biochem 57:703-9 (1993) PMID:7686793
